EC 2.4.1.17: glucuronosyltransferase (BRENDA) (part 7 of 18)

Nishiyama, T.; Kobori, T.; Arai, K.; Ogura, K.; Ohnuma, T.; Ishii, K.; Hayashi, K.; Hiratsuka, A. Identification of human UDP-glucuronosyltransferase isoform(s) responsible for the C-glucuronidation of phenylbutazone (2006), Arch. Biochem. Biophys., 454, 72-79.
Organisms: Homo sapiens
Protein: UGT1A9 (O60656)
Substrates and products: UDP-glucuronate + phenylbutazone -> ? (among 16 UDP-glucuronosyltransferase isoforms investigated, only UGT1A9 catalyzes PB C-glucuronidation)
Inhibitors (-): Phenylbutazone (above 1 mM)
KM: 0.0198 mM for Phenylbutazone (C-glucuronidation); 0.1951 mM for Phenylbutazone (O-glucuronidation)
Localisation: microsome
Source tissue: kidney; liver
Cloning: expressed in baculovirus-infected insect cells
Names used: UDP-glucuronosyltransferase; UGT1A9

Uesawa, Y.; Staines, A.G.; Lockley, D.; Mohri, K.; Burchell, B. Identification of the human liver UDP-glucuronosyltransferase involved in the metabolism of p-ethoxyphenylurea (dulcin) (2007), Arch. Toxicol., 81, 163-168.
Organisms: Homo sapiens
Protein: UGT1A9 (O60656), UGT1A6 (P19224), UGT1A1 (P22309), UGT1A4 (P22310), UGT1A3 (P35503), UGT1A7 (Q9HAW7)
Substrates and products: 1-naphthol + UDP-glucuronate -> ?; 2-aminobiphenyl + UDP-glucuronate -> ?; bilirubin + UDP-glucuronate -> ?; hyodeoxycholic acid + UDP-glucuronate -> ?; no activity with p-ethoxyphenylurea; octylgallate + UDPglucuronate -> ?; p-ethoxyphenylurea + UDP-glucuronate -> ?; scopoletin + UDP-glucuronate -> ?
KM: 5.06 mM for p-ethoxyphenylurea; 6.99 mM for p-ethoxyphenylurea
Source tissue: liver
Names used: UGT1A1; UGT1A3; UGT1A4; UGT1A6; UGT1A7; UGT1A9

Ghosh, S.S.; Lu, Y.; Lee, S.W.; Wang, X.; Guha, C.; Roy-Chowdhury, J.; Roy-Chowdhury, N. Role of cysteine residues in the function of human UDP glucuronosyltransferase isoform 1A1 (UGT1A1) (2005), Biochem. J., 392, 685-692.
Organisms: Homo sapiens
Protein: UGT1A1 (P22309)
Substrates and products: UDP-glucuronate + bilirubin -> ?
Activators (+): UDP-GlcNAc (stimulates)
Localisation: microsome
Source tissue: liver
Variants: C127C (mutation results in loss of UGT1A1 activity); C156R (mutation results in loss of UGT1A1 activity); C177Y (mutation results in loss of UGT1A1 activity); C186C (although the activity of the C186Y mutant UGT1A1 is reduced to 50% of normal, the enzyme activity increases proportionately in the presence of UDPGlcNAc); C186Y (45% of wild-type activity with bilirubin as substrate); C223Y (mutation results in loss of UGT1A1 activity); C280Y (mutation results in loss of UGT1A1 activity); C384Y (mutation results in loss of UGT1A1 activity); C509Y (75% of wild-type activity with bilirubin as substrate); C510Y (80% of wild-type activity with bilirubin as substrate); C517Y (85% of wild-type activity with bilirubin as substrate); Q357R (mutation results in loss of UGT1A1 activity)
Cloning: expression in COS7 cells
Names used: UGT1A1

Gaganis, P.; Miners, J.O.; Knights, K.M. Glucuronidation of fenamates: kinetic studies using human kidney cortical microsomes and recombinant UDP-glucuronosyltransferase (UGT) 1A9 and 2B7 (2007), Biochem. Pharmacol., 73, 1683-1691.
Organisms: Homo sapiens
Protein: UGT1A9 (O60656), UGT2B7 (P16662)
Substrates and products: 4-methylumbelliferone + UDP-glucuronate -> UDP + 4-methylumbelliferyl-7-O-beta-D-glucuronide; UDP-glucuronate + flufenamic acid -> ?; UDP-glucuronate + mefenamic acid -> ?; UDP-glucuronate + niflumic acid -> ?
Inhibitors (-): Flufenamic acid (0.02-0.5 mM, completely inhibits glucuronidation of 4-methylumbelliferone; 0.02-0.5 mM, inhibits glucuronidation of 4-methylumbelliferone); Mefenamic acid (0.02-0.5 mM, completely inhibits glucuronidation of 4-methylumbelliferone; 0.02-0.5 mM, inhibits glucuronidation of 4-methylumbelliferone); niflumic acid (0.02-0.5 mM, 66% inhibition of glucuronidation of 4-methylumbelliferone; 0.02-0.5 mM, inhibits glucuronidation of 4-methylumbelliferone)
KM: 0.048 mM for Flufenamic acid; 0.135 mM for niflumic acid; 0.449 mM for Mefenamic acid; 7.344 mM for niflumic acid
Localisation: microsome
Source tissue: kidney (cortex)
Names used: 3,4-catechol estrogen specific UDPGTh-2; UFT1A9; UGT2B7

Xiong, Y.; Bernardi, D.; Bratton, S.; Ward, M.D.; Battaglia, E.; Finel, M.; Drake, R.R.; Radominska-Pandya, A. Phenylalanine 90 and 93 are localized within the phenol binding site of human UDP-glucuronosyltransferase 1A10 as determined by photoaffinity labeling, mass spectrometry, and site-directed mutagenesis (2006), Biochemistry, 45, 2322-2332.
Organisms: Homo sapiens
Protein: UGT1A9 (O60656), UGT1A6 (P19224), UGT1A1 (P22309), UGT1A7 (Q9HAW7), UGT1A10 (Q9HAW8), UGT1A8 (Q9HAW9)
Substrates and products: 3-azido-4-chlorobenzoic acid + UDP-glucuronate -> ?; 3-azidobenzoic acid + UDP-glucuronate -> ?; 4-azido-2-hydroxybenzoic acid + UDPglucuronate -> ?; 4-azidobenzoic acid + UDP-glucuronate -> ?; 4-methylumbelliferone + UDP-glucuronate -> UDP + 4-methylumbelliferyl-7-O-beta-D-glucuronide; 4-methylumbelliferone + UDP-glucuronate -> UDP + 4-methylumbelliferyl-7-O-beta-D-glucuronide (Phe90 and Phe93 are directly involved in the catalytic activity of UGT1A10 towards 4-methylumbelliferone); 4-nitrophenol + UDP-glucuronate -> 4-nitrophenyl beta-D-glucuronide + UDP; 4-nitrophenol + UDP-glucuronate -> 4-nitrophenyl beta-D-glucuronide + UDP (Phe90 and Phe93 are directly involved in the catalytic activity of UGT1A10 towards 4-nitrophenol)
Inhibitors (-): 4-azido-2-hydroxybenzoic acid (inhibition of UGT1A10 catalyzed glucuronidation of 4-nitrophenol)
KM: 0.0496 mM for 4-nitrophenol (37°C, pH 7.4); 0.0522 mM for 4-Methylumbelliferone (37°C, pH 7.4); 0.0766 mM for 4-Methylumbelliferone (37°C, pH 7.4); 0.0924 mM for 4-Methylumbelliferone (37°C, pH 7.4); 0.1226 mM for 4-Methylumbelliferone (37°C); 0.1508 mM for 4-nitrophenol (37°C, pH 7.4); 0.2376 mM for 4-Methylumbelliferone (37°C, pH 7.4); 0.3359 mM for 4-nitrophenol (37°C, pH 7.4); 0.5191 mM for 4-nitrophenol (37°C, pH 7.4); 0.803 mM for 4-nitrophenol (37°C, pH 7.4); 1.034 mM for 4-nitrophenol (37°C, pH 7.4)
Cloning: expression of His-tagged enzyme in baculovirus-infected Sf9 insect cells
Names used: UDP-glucuronosyltransferase 1A1; UDP-glucuronosyltransferase 1A10; UDP-glucuronosyltransferase 1A6; UDP-glucuronosyltransferase 1A7; UDP-glucuronosyltransferase 1A8; UDP-glucuronosyltransferase 1A9; UGT-1J; UGT1-10; UGT1.10; UGT1A1; UGT1A6; UGT1A7; UGT1A8; UGT1A9; UGT1J

Bowalgaha, K.; Elliot, D.J.; Mackenzie, P.I.; Knights, K.M.; Swedmark, S.; Miners, J.O. S-Naproxen and desmethylnaproxen glucuronidation by human liver microsomes and recombinant human UDP-glucuronosyltransferases (UGT): role of UGT2B7 in the elimination of naproxen (2005), Br. J. Clin. Pharmacol., 60, 423-433.
Organisms: Homo sapiens
Protein: UGT1A9 (O60656), UGT2B7 (P16662), UGT1A6 (P19224), UGT1A1 (P22309), UGT1A3 (P35503), UGT1A7 (Q9HAW7), UGT1A8 (Q9HAW9)
Natural substrates and products: UDPglucuronate + naproxen -> ? (UGT2B7 is responsible for human hepatic naproxen acyl glucuronidation, which is the primary elimination pathway for this drug)
Substrates and products: UDP-glucuronate + desmethylnaproxen -> ? (UGT 1A3 forms only the acyl glucuronide); UDP-glucuronate + desmethylnaproxen -> ? (UGT 1A6 forms only the acyl glucuronide); UDP-glucuronate + desmethylnaproxen -> ? (UGT1A1 catalyzes both the phenolic and acyl glucuronidation of desmethylnaproxen); UDP-glucuronate + desmethylnaproxen -> ? (UGT1A7 catalyzes both the phenolic and acyl glucuronidation of desmethylnaproxen UGT 1A6 forms only the acyl glucuronide); UDP-glucuronate + desmethylnaproxen -> ? (UGT1A9 catalyzes both the phenolic and acyl glucuronidation of desmethylnaproxen UGT 1A6 forms only the acyl glucuronide); UDP-glucuronate + desmethylnaproxen -> ? (UGT2B7 forms only the acyl glucuronide); UDP-glucuronate + naproxen -> ?; UDP-glucuronate + naproxen -> ? (UGT2B7 is responsible for human hepatic naproxen acyl glucuronidation, which is the primary elimination pathway for this drug)
Inhibitors (-): fluconazole (2.5 mM, 0.075 mM naproxen, 72% inhibition)
KM: 0.072 mM for naproxen (37°C, pH 7.4); 0.855 mM for naproxen (37°C, pH 7.4); 3.133 mM for desmethylnaproxen (37°C, pH 7.4); 3.384 mM for desmethylnaproxen (37°C, pH 7.4); 4.375 mM for naproxen (37°C, pH 7.4); 7.724 mM for desmethylnaproxen (37°C, pH 7.4)
Localisation: microsome
Source tissue: liver
Cloning: expression in HEK-293 cells
Names used: DP-glucuronosyltransferase 1A3; UDPGT; UGT1-03; UGT1.3; UGT1A1; UGT1A3; UGT1A6; UGT1A7; UGT1A8; UGT1A9; UGT2B7

Hanioka, N.; Takeda, Y.; Jinno, H.; Tanaka-Kagawa, T.; Naito, S.; Koeda, A.; Shimizu, T.; Nomura, M.; Narimatsu, S. Functional characterization of human and cynomolgus monkey UDP-glucuronosyltransferase 1A6 enzymes (2006), Chem. Biol. Interact., 164, 136-145.
Organisms: Homo sapiens, Macaca fascicularis
Protein: UGT1A6 (P19224) [Homo sapiens]
Substrates and products: 4-methylumbelliferone + UDP-glucuronate -> UDP + 4-methylumbelliferyl-7-O-beta-D-glucuronide [Macaca fascicularis, Homo sapiens]; UDP-glucuronate + serotonin -> ? [Macaca fascicularis, Homo sapiens]
KM: 0.108 mM for 4-Methylumbelliferone (37°C, pH 7.4) [Homo sapiens]; 0.206 mM for 4-Methylumbelliferone (37°C, pH 7.4) [Macaca fascicularis]; 5.73 mM for serotonin (37°C, pH 7.4) [Macaca fascicularis]; 8.6 mM for serotonin (37°C, pH 7.4) [Homo sapiens]
Localisation: microsome [Macaca fascicularis, Homo sapiens]
Source tissue: liver [Macaca fascicularis, Homo sapiens]
Cloning: heterologously expression in Saccharomyces cerevisiae [Macaca fascicularis, Homo sapiens]
Names used: monUGT1A6 [Macaca fascicularis]; UDP-glucuronosyltransferase 1A6 [Macaca fascicularis, Homo sapiens]; UGT1A6 [Homo sapiens]

Daidoji, T.; Gozu, K.; Iwano, H.; Inoue, H.; Yokota, H. UDP-glucuronosyltransferase isoforms catalyzing glucuronidation of hydroxy-polychlorinated biphenyls in rat (2005), Drug Metab. Dispos., 33, 1466-1476.
Organisms: Rattus norvegicus
Protein: Ugt1a6 (P08430), Ugt2b17 (P08542), Ugt2b1 (P09875), Ugt2b15 (P36511), Ugt1a1 (Q64550), Ugt1a7 (Q64633), Ugt1a3 (Q64637)
Substrates and products: 2-hydroxy-2',3',4',5'-tetrachlorobiphenyl + UDPglucuronate -> UDP + 2',3',4',5'-tetrachlorobiphenyl 2-O-glucuronate; 4-hydroxy-2',3,3',4',5'-pentachlorobiphenyl + UDPglucuronate -> UDP + 2,3,3',4',5'-pentachlorobiphenyl 4-O-glucuronate; 4-hydroxy-2',3,3',4',5,5'-heptachlorobiphenyl + UDPglucuronate -> UDP + 2',3,3',4',5,5'-hexachlorobiphenyl 4-O-glucuronate; 4-hydroxy-2',3,4',5,6'-pentachlorobiphenyl + UDPglucuronate -> UDP + 2',3,4',5,6'-pentachlorobiphenyl 4-O-glucuronate; 4-hydroxy-2',3,4',6'-tetrachlorobiphenyl + UDP-glucuronate -> UDP + 2',4',6'-trichlorobiphenyl 4-O-glucuronate; 4-hydroxy-2',4',6'-trichlorobiphenyl + UDP-glucuronate -> UDP + 2',4',6'-trichlorobiphenyl 4-O-glucuronate; 4-methylumbeliferone + UDP-glucuronate -> 4-methylumbelliferyl-7-O-beta-D-glucuronide; testosterone + UDP-glucuronate -> UDP + testosterone beta-D-glucuronoside
Source tissue: brain; hepatocyte; kidney; large intestine; liver; lung; small intestine; testis
Cloning: expression in yeast strain AH22
Names used: UGT1A1; UGT1A3; UGT1A5; UGT1A6; UGT1A7; UGT2B1; UGT2B12; UGT2B3

Zhang, D.; Chando, T.J.; Everett, D.W.; Patten, C.J.; Dehal, S.S.; Humphreys, W.G. In vitro inhibition of UDP glucuronosyltransferases by atazanavir and other HIV protease inhibitors and the relationship of this property to in vivo bilirubin glucuronidation (2005), Drug Metab. Dispos., 33, 1729-1739.
Organisms: Homo sapiens
Protein: isozymes UGT1A1, 1A3, 1A4, 1A6, 1A9, and 2B7
Natural substrates and products: direct inhibition of UGT1A1-mediated bilirubin glucuronidation may provide a mechanism for the reversible hyperbilirubinemia associated with administration of atazanavir as well as indinavir
Substrates and products: UDP-glucuronic acid + 7-hydroxy-4-(trifluoromethyl)-coumarin -> UDP + 7-hydroxy-4-(trifluoromethyl)-coumarin O-glucuronide (UGT1A6, UGT1A9, and UGT2B7); UDP-glucuronic acid + beta-estradiol -> UDP + beta-estradiol 3-O-beta-D-glucuronide (UGT1A3); UDP-glucuronic acid + bilirubin -> UDP + bilirubin-glucuronoside (UGT1A1); UDP-glucuronic acid + trifluoperazine -> UDP + ? (UGT1A4)
Metals and ions: Mg2+
Inhibitors (-): 2-hydroxy-estradiol (38.5% inhibition at 0.1 mM, UGT1A3); atazanavir (a HIV protease inhibitor, linear mixed-type inhibition mechanism, UGT1A1, inhibition of isozymes UGT1A1, 1A3, 1A4, low inhibition of isozymes UGT1A6, 1A9, and 2B7); beta-estradiol (61.5% inhibition at 0.2 mM, UGT1A1); eugenol (UGT2B7, 54.5% inhibition at 0.1 mM); hecogenin (48.0% inhibition at 0.05 mM, UGT1A4); indinavir (a HIV protease inhibitor, linear mixed-type inhibition mechanism, UGT1A1, inhibition of isozymes UGT1A1, 1A3, 1A4, low inhibition of isozymes UGT1A6, 1A9, and 2B7); lopinavir (a HIV protease inhibitor, inhibition of isozymes UGT1A1, 1A3, 1A4, low inhibition of isozymes UGT1A6, 1A9, and 2B7); IC50 values for HIV protease inhibitors with UGT isozymes, overview; naphthol (UGT1A6, 87.0% inhibition at 0.05 mM); nelfinavir (a HIV protease inhibitor, inhibition of isozymes UGT1A1, 1A3, 1A4, low inhibition of isozymes UGT1A6, 1A9, and 2B7); propofol (UGT1A9, 37.0% inhibition at 0.05 mM); ritonavir (a HIV protease inhibitor, inhibition of isozymes UGT1A1, 1A3, 1A4, low inhibition of isozymes UGT1A6, 1A9, and 2B7); saquinavir (a HIV protease inhibitor, inhibition of isozymes UGT1A1, 1A3, 1A4, low inhibition of isozymes UGT1A6, 1A9, and 2B7)
Ki: inhibition kinetics; 0.0019 mM for atazanavir (pH 7.5, 37°C, UGT1A1); 0.0479 mM for indinavir (pH 7.5, 37°C, UGT1A1)
KM: 0.004 mM for bilirubin (pH 7.5, 37°C, recombinant UGT1A1); 0.0062 mM for bilirubin (pH 7.5, 37°C, liver UGT1A1)
Localisation: microsome
Source tissue: commercial preparation (human UGT supersomes, i.e. membranes of insect cells transfected with baculovirus containing human cDNA of UGTs or microsomes of lymphoblast cells heterologously expressing human cDNA of UGT1A1); liver
pH optimum: 7.5 (assay at)
Temperature optimum: 37 °C (assay at, UGT1A1)
Names used: UGT; uridine 5'-diphospho-glucuronosyltransferase

Webb, L.J.; Miles, K.K.; Auyeung, D.J.; Kessler, F.K.; Ritter, J.K. Analysis of substrate specificities and tissue expression of rat UDP-glucuronosyltransferases UGT1A7 and UGT1A8 (2005), Drug Metab. Dispos., 33, 77-82.
Organisms: Rattus norvegicus
Protein: P70624, Ugt1a8 (Q64634)
Substrates and products: 1-hydroxybenzo[a]pyrene + UDP-glucuronate -> UDP + benzo[a]pyren-1-yl-beta-D-glucuronide; 1-naphthol + UDP-glucuronate -> UDP + naphth-1-yl-beta-D-glucuronide; 10-hydroxybenzo[a]pyrene + UDP-glucuronate -> UDP + benzo[a]pyren-10-yl-beta-D-glucuronide; 11-hydroxybenzo[a]pyrene + UDP-glucuronate -> UDP + benzo[a]pyren-11-yl-beta-D-glucuronide; 12-hydroxybenzo[a]pyrene + UDP-glucuronate -> UDP + benzo[a]pyren-12-yl-beta-D-glucuronide; 17beta-estradiol + UDP-glucuronate -> ?; 17beta-ethynylestradiol + UDPglucuronate -> ?; 2-hydroxybenzo[a]pyrene + UDP-glucuronate -> UDP + benzo[a]pyren-2-yl-beta-D-glucuronide; 3,5-dinitrocatechol + UDP-glucuronate -> ?; 3-hydroxybenzo[a]pyrene + UDP-glucuronate -> UDP + benzo[a]pyren-3-yl-beta-D-glucuronide; 4-hydroxybenzo[a]pyrene + UDP-glucuronate -> UDP + benzo[a]pyren-4-yl-beta-D-glucuronide; 4-hydroxybiphenyl + UDP-glucuronate -> UDP + 4-hydroxybiphenyl 4-O-beta-D-glucuronide; 4-methylumbelliferone + UDP-glucuronate -> UDP + 4-methylumbelliferyl-7-O-beta-D-glucuronide; 4-nitrophenol + UDP-glucuronate -> 4-nitrophenyl beta-D-glucuronide + UDP; 5-hydroxybenzo[a]pyrene + UDP-glucuronate -> UDP + benzo[a]pyren-5-yl-beta-D-glucuronide; 6-hydroxybenzo[a]pyrene + UDP-glucuronate -> UDP + benzo[a]pyren-6-yl-beta-D-glucuronide; 7-hydroxybenzo[a]pyrene + UDP-glucuronate -> UDP + benzo[a]pyren-7-yl-beta-D-glucuronide; 7-hydroxycoumarin + UDP-glucuronate -> UDP + coumarin-7-yl-alpha-D-glucuronide; 8-hydroxybenzo[a]pyrene + UDP-glucuronate -> UDP + benzo[a]pyren-8-yl-beta-D-glucuronide; 9-hydroxybenzo[a]pyrene + UDP-glucuronate -> UDP + benzo[a]pyren-9-yl-beta-D-glucuronide; benzo[a]pyrene-7,8(+)-diol + UDP-glucuronate -> ?; benzo[a]pyrene-7,8(-)diol + UDP-glucuronate -> ?; bisphenol A + UDP-glucuronate -> ?; chrysin + UDP-glucuronate -> ?; epicatechin + UDP-glucuronate -> ?; estriol + UDP-glucuronate -> ?; estrone + UDP-glucuronate -> ?; propofol + UDP-glucuronate -> UDP + propofyl beta-D-glucuronide; serotonin + UDP-glucuronate -> ?
Source tissue: intestine (high expression); kidney; liver
Cloning: expression in HEK cells
Names used: UGT1A7; UGT1A8

Tallman, M.N.; Ritter, J.K.; Smith, P.C. Differential rates of glucuronidation for 7-ethyl-10-hydroxy-camptothecin (SN-38) lactone and carboxylate in human and rat microsomes and recombinant UDP-glucuronosyltransferase isoforms (2005), Drug Metab. Dispos., 33, 977-983.
Organisms: Homo sapiens, Rattus norvegicus
Protein: UGT1A9 (O60656), UGT1A1 (P22309), UGT1A7 (Q9HAW7), UGT1A8 (Q9HAW9) (UGT1A9 (O60656): recombinant; UGT1A7 (Q9HAW7): recombinant; UGT1A8 (Q9HAW9): recombinant) [Homo sapiens]; Ugt1a1 (Q64550), Ugt1a7 (Q64633), Ugt1a8 (Q64634) (Ugt1a1 (Q64550): recombinant; Ugt1a7 (Q64633): recombinant; Ugt1a8 (Q64634): recombinant) [Rattus norvegicus]
Substrates and products: 7-ethyl-10-hydroxy-camptothecin carboxylate + UDP-glucuronate -> UDP + 7-ethyl-camptothecin carboxylate-10-yl-beta-D-glucuronate [Homo sapiens, Rattus norvegicus]; 7-ethyl-10-hydroxy-camptothecin lactone + UDP-glucuronate -> UDP + 7-ethyl-camptothecin lactone-10-yl-beta-D-glucuronate [Homo sapiens, Rattus norvegicus]
Localisation: microsome [Homo sapiens, Rattus norvegicus]
Names used: UGT1A [Homo sapiens]; UGT1A1 [Rattus norvegicus]; UGT1A7 [Homo sapiens, Rattus norvegicus]; UGT1A8 [Homo sapiens, Rattus norvegicus]; UGT1A9 [Homo sapiens]

Dellinger, R.W.; Fang, J.L.; Chen, G.; Weinberg, R.; Lazarus, P. Importance of UDP-glucuronosyltransferase 1A10 (UGT1A10) in the detoxification of polycyclic aromatic hydrocarbons: decreased glucuronidative activity of the UGT1A10139Lys isoform (2006), Drug Metab. Dispos., 34, 943-949.
Organisms: Homo sapiens
Protein: UGT1A9 (O60656), UGT2B17 (O75795), UGT2B7 (P16662), UGT1A1 (P22309), UGT1A3 (P35503), UGT2B15 (P54855), UGT1A7 (Q9HAW7), UGT1A10 (Q9HAW8), UGT1A8 (Q9HAW9) (UGT1A9 (O60656): recombinant; UGT2B17 (O75795): recombinant; UGT2B7 (P16662): recombinant; UGT1A1 (P22309): recombinant; UGT1A3 (P35503): recombinant; UGT2B15 (P54855): recombinant; UGT1A7 (Q9HAW7): recombinant; UGT1A8 (Q9HAW9): recombinant)
Natural substrates and products: UDP-glucuronate + acceptor -> UDP + acceptor beta-D-glucuronoside (UGT1A10 is an important detoxifier of polycyclic aromatic hydrocarbons)
Substrates and products: 1-hydroxybenzo(a)pyrene + UDP-glucuronate -> ?; 1-hydroxybenzo(a)pyrene + UDP-glucuronate -> ? (UGT1A10 exhibited considerably more glucuronidation activity than any other glucuronosyltransferase UGT1A family member); 1-naphthol + UDP-glucuronate -> 1-naphthyl-O-glucuronide + UDP; 3-hydroxybenzo(a)pyrene + UDP-glucuronate -> ?; 3-hydroxybenzo(a)pyrene + UDP-glucuronate -> ? (UGT1A10 exhibited considerably more glucuronidation activity than any other glucuronosyltransferase UGT1A family member); 4-methylumbelliferone + UDP-glucuronate -> UDP + 4-methylumbelliferyl-7-O-beta-D-glucuronide; 4-nitrophenol + UDP-glucuronate -> 4-nitrophenyl beta-D-glucuronide + UDP; 7-hydroxy benzo(a)pyrene + UDP-glucuronate -> ?; 7-hydroxy benzo(a)pyrene + UDP-glucuronate -> ? (UGT1A10 exhibited considerably more glucuronidation activity than any other glucuronosyltransferase UGT1A family member); 9-hydroxybenzo(a)pyrene + UDP-glucuronate -> ?; 9-hydroxybenzo(a)pyrene + UDP-glucuronate -> ? (UGT1A10 exhibited considerably more glucuronidation activity than any other glucuronosyltransferase UGT1A family member)
KM: 0.0097 mM for 3-hydroxybenzo(a)pyrene (37°C, pH 7.5); 0.0098 mM for 7-hydroxy benzo(a)pyrene (37°C, pH 7.5); 0.0113 mM for 1-hydroxybenzo(a)pyrene (37°C, pH 7.5); 0.0299 mM for 1-hydroxybenzo(a)pyrene (37°C, pH 7.5); 0.0301 mM for 9-hydroxybenzo(a)pyrene (37°C, pH 7.5); 0.0342 mM for 1-hydroxybenzo(a)pyrene (37°C, pH 7.5); 0.0382 mM for 9-hydroxybenzo(a)pyrene (37°C, pH 7.5); 0.0501 mM for 7-hydroxy benzo(a)pyrene (37°C, pH 7.5); 0.0556 mM for 3-hydroxybenzo(a)pyrene (37°C, pH 7.5); 0.0621 mM for 7-hydroxy benzo(a)pyrene (37°C, pH 7.5); 0.0633 mM for 9-hydroxybenzo(a)pyrene (37°C, pH 7.5); 0.0635 mM for 3-hydroxybenzo(a)pyrene (37°C, pH 7.5); 0.087 mM for 1-hydroxybenzo(a)pyrene (37°C, pH 7.5); 0.0918 mM for 9-hydroxybenzo(a)pyrene (37°C, pH 7.5); 0.0963 mM for 1-hydroxybenzo(a)pyrene (37°C, pH 7.5); 0.115 mM for 3-hydroxybenzo(a)pyrene (37°C, pH 7.5); 0.125 mM for 9-hydroxybenzo(a)pyrene (37°C, pH 7.5); 0.127 mM for 7-hydroxy benzo(a)pyrene (37°C, pH 7.5); 0.129 mM for 7-hydroxy benzo(a)pyrene (37°C, pH 7.5); 0.169 mM for 1-hydroxybenzo(a)pyrene (37°C, pH 7.5); 0.19 mM for 7-hydroxy benzo(a)pyrene (37°C, pH 7.5); 0.208 mM for 9-hydroxybenzo(a)pyrene (37°C, pH 7.5); 0.209 mM for 9-hydroxybenzo(a)pyrene (37°C, pH 7.5); 0.234 mM for 3-hydroxybenzo(a)pyrene (37°C, pH 7.5); 0.281 mM for 7-hydroxy benzo(a)pyrene (37°C, pH 7.5); 0.295 mM for 3-hydroxybenzo(a)pyrene (37°C, pH 7.5); 0.348 mM for 3-hydroxybenzo(a)pyrene (37°C, pH 7.5); 0.481 mM for 9-hydroxybenzo(a)pyrene (37°C, pH 7.5); 0.497 mM for 3-hydroxybenzo(a)pyrene (37°C, pH 7.5); 0.542 mM for 7-hydroxy benzo(a)pyrene (37°C, pH 7.5); 0.583 mM for 3-hydroxybenzo(a)pyrene (37°C, pH 7.5); 0.615 mM for 9-hydroxybenzo(a)pyrene (37°C, pH 7.5); 0.854 mM for 1-hydroxybenzo(a)pyrene (37°C, pH 7.5); 1.526 mM for 1-hydroxybenzo(a)pyrene (37°C, pH 7.5); 1.588 mM for 7-hydroxy benzo(a)pyrene (37°C, pH 7.5); 2.869 mM for 1-hydroxybenzo(a)pyrene (37°C, pH 7.5)
Source tissue: lung; oral squamous cell carcinoma cell line
Variants: E139K (the nonconservative amino change of Glu to Lys at codon 139 renders UGT1A10 less active)
Cloning: stable HEK293 cell lines overexpressing either the UGT1A10139Glu or UGT1A10139Lys isoforms are created
Application: medicine (UGT1A10 codon 139 polymorphism may be an important determinant in risk for tobacco-related cancers)
Names used: UDP-glucuronosyltransferase 1A1; UDP-glucuronosyltransferase 1A10; UDP-glucuronosyltransferase 1A3; UDP-glucuronosyltransferase 1A7; UDP-glucuronosyltransferase 1A8; UDP-glucuronosyltransferase 1A9; UDP-glucuronosyltransferase 2B15; UDP-glucuronosyltransferase 2B17; UDP-glucuronosyltransferase 2B7; UGT1A1; UGT1A10; UGT1A3; UGT1A7; UGT1A8; UGT1A9; UGT2B15; UGT2B17; UGT2B7

Bowalgaha, K.; Elliot, D.J.; Mackenzie, P.I.; Knights, K.M.; Miners, J.O. The glucuronidation of DELTA4-3-keto C19- and C21-hydroxysteroids by human liver microsomal and recombinant UDP-glucuronosyltransferases (UGTs): 6alpha- and 21-hydroxyprogesterone are selective substrates for UGT2B7 (2007), Drug Metab. Dispos., 35, 363-370.
Organisms: Homo sapiens
Protein: UGT1A9 (O60656), UGT2B17 (O75795), UGT2B7 (P16662), UGT1A4 (P22310), UGT2B15 (P54855)
Natural substrates and products: 11alpha-hydroxyprogesterone + UDP-glucuronate -> UDP + 11alpha-hydroxyprogesterone-11-O-D-glucuronate; 16alpha-hydroxyprogesterone + UDP-glucuronate -> ? (UGT2B15 and UGT2B17 are the major enzyme forms involved in the high-affinity component of 16alpha-hydroxyprogesterone glucuronidation); 16alpha-hydroxyprogesterone + UDP-glucuronate -> UDP + 16alpha-hydroxyprgesterone-16-O-D-glucuronate; 16alpha-hydroxyprogesterone + UDP-glucuronate -> UDP + 16alpha-hydroxyprgesterone-16-O-D-glucuronate (UGT2B15 and UGT2B17 are the major enzyme forms involved in the high-affinity component of 16alpha-hydroxyprogesterone glucuronidation); 21-hydroxyprogesterone + UDP-glucuronate -> UDP + 21-hydroxyprogesterone-21-O-D-glucuronate; 6alpha-hydroxyprogesterone + UDP-glucuronate -> UDP + 6alpha-hydroxyprogesteron-6-O-alpha-D-glucuronate; testosterone + UDP-glucuronate -> UDP + testosterone beta-D-glucuronoside (UGT2B15 and UGT2B17 are the major enzyme forms involved in human liver microsomal testosterone 17beta-glucuronidation)
Substrates and products: 16alpha-hydroxyprogesterone + UDP-glucuronate -> ?; testosterone + UDP-glucuronate -> UDP + testosterone beta-D-glucuronoside
KM: 0.003 mM for 6alpha-hydroxyprogesterone (37°C, pH 7.4); 0.0038 mM for testosterone (37°C, pH 7.4); 0.0057 mM for testosterone (37°C, pH 7.4); 0.0069 mM for 11alpha-hydroxyprogesterone (37°C, pH 7.4); 0.019 mM for Mn2+[side2] (37°C, pH 7.4); 0.055 mM for 6alpha-hydroxyprogesterone (37°C, pH 7.4); 0.073 mM for 16alpha-hydroxyprogesterone (37°C, pH 7.4); 0.093 mM for 11alpha-hydroxyprogesterone (37°C, pH 7.4); 0.211 mM for 16alpha-hydroxyprogesterone (37°C, pH 7.4)
Localisation: microsome
Source tissue: liver
Names used: UGT1A4; UGT1A9; UGT2B15; UGT2B17; UGT2B7

Wen, Z.; Tallman, M.N.; Ali, S.Y.; Smith, P.C. UDP-glucuronosyltransferase 1A1 is the principal enzyme responsible for etoposide glucuronidation in human liver and intestinal microsomes: structural characterization of phenolic and alcoholic glucuronides of etoposide and estimation of enzyme kinetics (2007), Drug Metab. Dispos., 35, 371-380.
Organisms: Homo sapiens
Protein: UGT1A1 (P22309), UGT1A3 (P35503), UGT1A8 (Q9HAW9)
Natural substrates and products: etoposide + UDP-glucuronate -> UDP + etoposide glucuronide (UGT1A1 is principally responsible for the formation of etoposide glucuronides, mainly in the form of phenolic glucuronide)
Substrates and products: etoposide + UDP-glucuronate -> UDP + etoposide glucuronide; etoposide + UDP-glucuronate -> UDP + etoposide glucuronide (activity with UGT1A3 is much lower than activity with UGT1A1); etoposide + UDP-glucuronate -> UDP + etoposide glucuronide (activity with UGT1A8 is much lower than activity with UGT1A1)
Inhibitors (-): 17alpha-ethinylestradiol (strongly inhibits the formation of etoposide alcoholic glucuronide EAG2 (IC50: 0.0 42 mM) but shows very similar and moderate inhibition on etoposide phenolic glucuronide (IC50: 0.2 mM) and etoposide alcoholic glucuronide EAG1 (IC50: 0.21 mM)); beta-estradiol (exhibits strong inhibition on etoposide phenolic glucuronide (IC50: 0.068 mM) and etoposide alcoholic glucuronide EAG2 (IC50: 0.086 mM). The inhibitory effect of beta-estradiol on the formation of etoposide alcoholic glucuronide EAG1 is not so significant in comparison with the other two etoposide glucuronide isomers, even at very high concentration of beta-estradiol (about 80% at 2 mM)); bilirubin (strongly inhibits the formation of etoposide phenolic glucuronide (IC50: 0.075 mM) and EAG1 (I50: 0.054 mM), and significantly inhibits the formation of etoposide alcoholic glucuronide EAG2 (IC50: 0.140 mM))
IC50: 0.042 mM for 17alpha-ethinylestradiol (strongly inhibits the formation of etoposide alcoholic glucuronide EAG2 (IC50: 0.042 mM)); 0.054 mM for bilirubin (strongly inhibits EAG1 (I50: 0.054 mM)); 0.068-0.086 mM for beta-estradiol (exhibits strong inhibition on etoposide phenolic glucuronide (IC50: 0.068 mM) and etoposide alcoholic glucuronide EAG2 (IC50: 0.086 mM). The inhibitory effect of beta-estradiol on the formation of etoposide alcoholic glucuronide EAG1 is not so significant); 0.075 mM for bilirubin (strongly inhibits the formation of etoposide phenolic glucuronide (IC50: 0.075 mM)); 0.14 mM for bilirubin (significantly inhibits the formation of etoposide alcoholic glucuronide EAG2 (IC50: 0.140 mM)); 0.2 mM for 17alpha-ethinylestradiol (shows very similar and moderate inhibition on etoposide phenolic glucuronide (IC50: 0.2 mM)); 0.21 mM for 17alpha-ethinylestradiol (shows very similar and moderate inhibition on etoposide alcoholic glucuronide EAG1 (IC50: 0.21 mM))
Localisation: microsome
Source tissue: intestine; liver
Names used: UDP-glucuronosyltransferase 1A1; UDP-glucuronosyltransferase 1A3; UDP-glucuronosyltransferase 1A8

Katoh, M.; Matsui, T.; Yokoi, T. Glucuronidation of antiallergic drug, tranilast: identification of human UDP-glucuronosyltransferase isoforms and effect of its phase I metabolite (2007), Drug Metab. Dispos., 35, 583-589.
Organisms: Homo sapiens
Protein: UGT1A1 (P22309)
Substrates and products: bilirubin + UDP-glucuronate -> bilirubin glucuronoside + UDP (UGT1A1 exhibits the highest tranilast glucuronosyltransferase activity (13.5 pmol/min/mg protein)); tranilast + UDP-glucuronate -> tranilast glucuronoside + UDP
Inhibitors (-): 3-demethyltranilast; 4-demethyltranilast (bilirubin glucuronosyltransferase activity, tranilast glucuronosyltransferase activity); bilirubin (tranilast glucuronosyltransferase activity, activity in human jejunum microsomes is strongly inhibited (IC50: 0.0811 mM)); tranilast (bilirubin glucuronosyltransferase activity, activity in human jejunum microsomes is strongly inhibited (0.0753 mM))
IC50: 0.0811 mM for bilirubin (tranilast glucuronosyltransferase activity, activity in human jejunum microsomes is strongly inhibited (IC50: 0.0811 mM))
KM: 0.0506 mM for tranilast (activity in human jejunum microsomes); 0.0515 mM for tranilast (activity in human liver microsomes)
Localisation: microsome
Source tissue: jejunum; liver
Names used: UGT1A1

Kaji, H.; Kume, T. Identification of human UDP-glucuronosyltransferase isoform(s) responsible for the glucuronidation of 2-(4-chlorophenyl)-5-(2-furyl)-4-oxazoleacetic acid (TA-1801A) (2005), Drug Metab. Pharmacokinet., 20, 212-218.
Organisms: Homo sapiens
Protein: UGT1A9 (O60656), UGT2B7 (P16662), UGT1A1 (P22309), UGT1A3 (P35503) (UGT1A9 (O60656): recombinant; UGT2B7 (P16662): recombinant; UGT1A1 (P22309): recombinant; UGT1A3 (P35503): recombinant)
Natural substrates and products: 2-(4-chlorophenyl)-5-(2-furyl)-4-oxazoleacetic acid + UDP-glucuronate -> ? (glucuronidation of 2-(4-chlorophenyl)-5-(2-furyl)-4-oxazoleacetic acid is mainly catalyzed by UGT1A1, UGT1A9, and UGT2B7 in the liver, and by UGT1A1, UGT1A3, and UGT2B7 in the intestine); 2-(4-chlorophenyl)-5-(2-furyl)-4-oxazoleacetic acid + UDP-glucuronate -> ? (glucuronidation of 2-(4-chlorophenyl)-5-(2-furyl)-4-oxazoleacetic acid is mainly catalyzed by UGT1A1, UGT1A9, and UGT2B7 in the liver, and by UGT1A1, UGT1A3, and UGT2B7 in the intestine i humans); 2-(4-chlorophenyl)-5-(2-furyl)-4-oxazoleacetic acid + UDPglucuronate -> ? (glucuronidation of 2-(4-chlorophenyl)-5-(2-furyl)-4-oxazoleacetic acid is mainly catalyzed by UGT1A1, UGT1A9, and UGT2B7 in the liver, and by UGT1A1, UGT1A3, and UGT2B7 in the intestine in humans)
Substrates and products: 2-(4-chlorophenyl)-5-(2-furyl)-4-oxazoleacetic acid + UDP-glucuronate -> ?
Inhibitors (-): 2-(4-chlorophenyl)-5-(2-furyl)-4-oxazoleacetic acid; bilirubin (0.1 mM, 95.7% inhibition. 0.003 mM, 64.7% inhibition; 0.1 mM, very weak inhibition; very weak inhibition); diclofenac (0.01 mM, 40.6% inhibition. 0.03 mM, 67% inhibition; very weak inhibition; weak; weak); genistein (0.003 mM, 25.4% inhibition. 0.03 mM, 79.5% inhibition; 0.003 mM, 38.8% inhibition. 0.03 mM, 97.6% inhibition; weak; weak); propofol (0.03 mM, weak inhibition; 0.1 mM, weak; weak inhibition at 0.03 mM, moderate inhibition at 0.1 mM)
Ki: 1.56 mM for 2-(4-chlorophenyl)-5-(2-furyl)-4-oxazoleacetic acid
KM: 0.0119 mM for 2-(4-chlorophenyl)-5-(2-furyl)-4-oxazoleacetic acid (Hill equation); 0.0456 mM for 2-(4-chlorophenyl)-5-(2-furyl)-4-oxazoleacetic acid (Hill equation); 0.138 mM for 2-(4-chlorophenyl)-5-(2-furyl)-4-oxazoleacetic acid; 0.293 mM for 2-(4-chlorophenyl)-5-(2-furyl)-4-oxazoleacetic acid (Hill equation)
Localisation: microsome
Source tissue: intestine; liver
Names used: UGT1A1; UGT1A3; UGT1A9; UGT2B7

Hara, Y.; Nakajima, M.; Miyamoto, K.; Yokoi, T. Morphine glucuronosyltransferase activity in human liver microsomes is inhibited by a variety of drugs that are co-administered with morphine (2007), Drug Metab. Pharmacokinet., 22, 103-112.
Organisms: Homo sapiens
Protein: UGT2B7 (P16662)
Substrates and products: acetaminophen + UDP-glucuronate -> ?; amitriptyline + UDP-glucuronate -> ?; etoposide + UDP-glucuronate -> ?; lorazepam + UDP-glucuronate -> ?; milnacipran + UDP-glucuronate -> ?; morphine + UDP-glucuronate -> UDP + morphine 3-glucuronide + morphine 6-glucuronide; mycophenolate + UDP-glucuronate -> ?; olanzapine + UDP-glucuronate -> ?; oxazepam + UDP-glucuronate -> ?
Inhibitors (-): (5alpha)-17-allyl-3,14-dihydroxy-4,5-epoxymorphinan-6-one (IC50 for morphine 3-glucuronide formation: 0.412 mM (noncompetitive), IC50 for morphine 3-glucuronide formation: 0.429 mM (competitive)); amitriptyline (IC50 for morphine 3-glucuronide formation: 0.159 mM (noncompetitive), IC50 for morphine 3-glucuronide formation: 0.136 mM (mixed type inhibition)); carbamazepine (IC50 for morphine 3-glucuronide formation: 0.431 mM (mixed type inhibition), IC50 for morphine 3-glucuronide formation: 0.456 mM (mixed type inhibition)); clomipramine (IC50 for morphine 3-glucuronide formation: 0.04 mM (noncompetitive), IC50 for morphine 3-glucuronide formation: 0.037 mM (mixed type inhibition)); desipramine; diazepam (IC50 for morphine 3-glucuronide formation: 0.057 mM (noncompetitive), IC50 for morphine 3-glucuronide formation: 0.053 mM (noncompetitive)); diclofenac (IC50 for morphine 3-glucuronide formation: 0.032 mM (noncompetitive), IC50 for morphine 3-glucuronide formation: 0.031 mM (noncompetitive)); imipramine (IC50 for morphine 3-glucuronide formation: 0.129 mM (noncompetitive), IC50 for morphine 3-glucuronide formation: 0.116 mM (mixed type inhibition)); lorazepam (IC50 for morphine 3-glucuronide formation: 0.065 mM (mixed type inhibition), IC50 for morphine 3-glucuronide formation: 0.056 mM (mixed type inhibition)); mycophenolate (IC50 for morphine 3-glucuronide formation: 0.341 mM (noncompetitive), IC50 for morphine 3-glucuronide formation: 0.389 mM (noncompetitive)); olanzapine (IC50 for morphine 3-glucuronide formation: 0.368 mM (noncompetitive), IC50 for morphine 3-glucuronide formation: 0.4 mM (mixed type inhibition)); oxazepam (IC50 for morphine 3-glucuronide formation: 0.109 mM (competitive), IC50 for morphine 3-glucuronide formation: 0.119 mM (mixed type inhibition)); tacrolimus (IC50 for morphine 3-glucuronide formation: 0.384 mM (mixed type inhibition), IC50 for morphine 3-glucuronide formation: 0.488 mM (mixed type inhibition)); tamoxifen (IC50 for morphine 3-glucuronide formation: 0.093 mM (noncompetitive), IC50 for morphine 3-glucuronide formation: 0.107 mM (noncompetitive))
Ki: 0.006 mM for clomipramine (Kii, morphine 6-glucuronosyltransferase activity); 0.009 mM for diazepam (Kii, morphine 6-glucuronosyltransferase activity); 0.017 mM for lorazepam (Kii, morphine 6-glucuronosyltransferase activity); 0.019 mM for clomipramine (Kis, morphine 6-glucuronosyltransferase activity); 0.02 mM for clomipramine (Kii, morphine 3-glucuronosyltransferase activity); 0.022 mM for diclofenac (Kii, morphine 3-glucuronosyltransferase activity); 0.024 mM for diclofenac (Kii, morphine 6-glucuronosyltransferase activity); 0.027 mM for tamoxifen (Kii, morphine 6-glucuronosyltransferase activity); 0.03 mM for amitriptyline (Kii, morphine 6-glucuronosyltransferase activity); 0.033 mM for imipramine (Kii, morphine 6-glucuronosyltransferase activity); 0.041 mM for oxazepam (Kis, morphine 6-glucuronosyltransferase activity); 0.046 mM for tacrolimus (Kii, morphine 6-glucuronosyltransferase activity); 0.047 mM for diazepam (Kii, morphine 3-glucuronosyltransferase activity); 0.047 mM for carbamazepine (Kii, morphine 6-glucuronosyltransferase activity); 0.053 mM for lorazepam (Kii, morphine 3-glucuronosyltransferase activity); 0.06 mM for imipramine (Kis, morphine 6-glucuronosyltransferase activity); 0.065 mM for lorazepam (Kis, morphine 6-glucuronosyltransferase activity); 0.078 mM for carbamazepine (Kis, morphine 6-glucuronosyltransferase activity); 0.081 mM for imipramine (Kii, morphine 3-glucuronosyltransferase activity); 0.081 mM for tamoxifen (Kii, morphine 3-glucuronosyltransferase activity); 0.093 mM for oxazepam (Kii, morphine 6-glucuronosyltransferase activity); 0.095 mM for tacrolimus (Kii, morphine 3-glucuronosyltransferase activity); 0.101 mM for tacrolimus (Kis, morphine 6-glucuronosyltransferase activity); 0.111 mM for desipramine (Kii, morphine 6-glucuronosyltransferase activity); 0.111 mM for amitriptyline (Kis, morphine 6-glucuronosyltransferase activity); 0.118 mM for carbamazepine (Kii, morphine 3-glucuronosyltransferase activity); 0.177 mM for desipramine (Kii, morphine 3-glucuronosyltransferase activity); 0.196 mM for olanzapine (Kii, morphine 3-glucuronosyltransferase activity); 0.239 mM for lorazepam (Kis, morphine 3-glucuronosyltransferase activity); 0.243 mM for carbamazepine (Kis, morphine 3-glucuronosyltransferase activity); 0.248 mM for amitriptyline (Kii, morphine 3-glucuronosyltransferase activity); 0.266 mM for olanzapine (Kii, morphine 6-glucuronosyltransferase activity); 0.296 mM for mycophenolate (Kii, morphine 6-glucuronosyltransferase activity); 0.347 mM for tacrolimus (Kis, morphine 3-glucuronosyltransferase activity); 0.458 mM for desipramine (Kis, morphine 6-glucuronosyltransferase activity); 0.518 mM for naloxone (Kii, morphine 3-glucuronosyltransferase activity); 0.519 mM for oxazepam (Kis, morphine 3-glucuronosyltransferase activity); 0.713 mM for mycophenolate (Kii, morphine 3-glucuronosyltransferase activity); 1.298 mM for naloxone (Kis, morphine 6-glucuronosyltransferase activity)